Pathway figure: PI3K/Akt/mTOR signaling pathway
Paper: Diminished mTOR signaling: a common mode of action for endocrine longevity factors. Dudley W Lamming. Springerplus. 2014;3:735. PMC4320218, F1
Automatic matches of the figure's words to Homo sapiens gene names (unchecked): IGF1, RHEB, TSC1, ULK1

Caption: The PI3K/Akt/mTOR signaling pathway. Insulin, amino acids and glucose stimulate signaling through the PI3K/Akt/mTOR signaling pathway to regulate ribosomal biogenesis, translation, autophagy, and metabolism and stress resistance.
